hdfR regulon
Escherichia coli str. K-12 substr. MG1655, Abasy Atlas

Regulator gene: b4480, DNA-binding transcriptional dual regulator HdfR

Activated targets (3):
- gltB (b3212), glutamate synthase, large subunit: strong evidence
- gltD (b3213), glutamate synthase, small subunit: strong evidence
- gltF (b3214), periplasmic protein: strong evidence

Repressed targets (2):
- flhC (b1891), FlhC: strong evidence
- flhD (b1892), FlhD: strong evidence
